Buformin
KEGG compound C07674
Also called: 1-Butylbiguanide

Properties:
  Formula: C6H15N5
  Exact mass: 157.1327
  Mol weight: 157.22

Comment:
  Same as: D00595

Cross-references:
  CAS: 692-13-7
  PubChem: 9876
  ChEBI: 3209
  PDB-CCD: BFR[PDBj]
  NIKKAJI: J9.453F
